# PARP3-EZH2-HDAC1-SUZ12-YY1 complex

Organism: Homo sapiens
Source: CORUM
Cell line: HeLa cells
Purification: anti tag coimmunoprecipitation
Reference: PMID 16924674

Polycomb group proteins form a complex with PARP-3 indicating that PARP-3 is a nuclear protein involved in transcriptional silencing.

Subunits (5):
- EZH2 (enhancer of zeste 2 polycomb repressive complex 2 subunit): Histone-lysine N-methyltransferase EZH2
- HDAC1 (histone deacetylase 1): Histone deacetylase 1
- PARP3 (poly(ADP-ribose) polymerase family member 3): Protein mono-ADP-ribosyltransferase PARP3
- SUZ12 (SUZ12 polycomb repressive complex 2 subunit): Polycomb protein SUZ12
- YY1 (YY1 transcription factor): Transcriptional repressor protein YY1

Functions: DNA binding; nucleus; regulation of DNA-templated transcription
